Automatic matches of the figure's words to Homo sapiens gene names (unchecked): SLC5A1, SLC5A2, AGTR2, PGR-AS1, EPO, TIMP1, EPX

Caption: Under conditions of ambient hyperglycemia (panel (A)), sodium-glucose co-transporter 2 activity (SGLT2) is increased, thereby reducing the juxtaglomerular apparatus delivery of Na+. This affects the tubuloglomerular feedback mechanisms, as the concentration of Na+ that transits across the juxtaglomerular apparatus establishes the adenosine triphosphate (ATP) release and its breakdown to adenosine. Local adenosine concentration acts by vaso-constricting afferent arteriole. Thus, any adenosine concentration decrease may impact the appropriate regulation of glomerular blood flow and of glomerular filtration pressure and, therefore, of renal metabolic work. An unfavorable consequence of the higher metabolic work is the increased cortical oxidative stress-induced tubulointerstitial damage that causes a fall in erythropoietin production []. The adenosine generation in the juxtaglomerular apparatus is linked to a large network of biological effects such as the control of renin release; therefore, a decreased breakdown of ATP in the juxtaglomerular apparatus may lead to enhanced ATII generation. Angiotensin II not only affects the circulation balance systemically, but also compromises the glomerulotubular balance by restraining the efferent arteriole section and the glomerular capillary surface area. All together, these responses account for the incremental neural transmitter release, leading to the exceedingly high renal norepinephrine spillover occurring in heart failure progression []. Under these conditions, the SGLT2 inhibition (B), by inducing glucoresis and natriuresis, is able to re-establish the distal tubular flow and Na+ delivery to the juxtaglomerular apparatus. In this way, SGLT2 inhibition restores local adenosine generation that reestablishes the afferent arteriole tone, leading to lower filtration pressure and to lower metabolic work while it restores control on neuroendocrine pathway. See text for details. SGLT2 = sodium-glucose co-transporter-2; VO2 = Oxygen consumption; ATII = angiotensin II; EPO = erythropoietin.
Paper: The Benefit of Sodium-Glucose Co-Transporter Inhibition in Heart Failure: The Role of the Kidney. Edoardo Gronda, et al. Int J Mol Sci. 2022 Oct;23(19):11987. PMC9569705, F3
Pathway figure: Benefit of Sodium-Glucose Co-Transporter Inhibition in Heart Failure: The Role of the Kidney
